MNXR163045: Transport of TrpArgAla, Extracellular

Reaction: PMF (MNXM01) [side 1] + Trp-Arg-Ala (MNXM1127018) [side 1] = PMF (MNXM01) [side 2] + Trp-Arg-Ala (MNXM1127018) [side 2]
Mass and charge balanced. Transport between compartments.
Compounds:
- PMF (MNXM01; mnx:PMF), H, charge 1, SMILES [H+]
- Trp-Arg-Ala (MNXM1127018; chebi:164435), C20H29N7O4, charge 0, SMILES C[C@H](NC(=O)[C@H](CCCN=C(N)N)NC(=O)[C@@H](N)CC1=CNC2=C1C=CC=C2)C(=O)O

The same reaction in each source database:
- BiGG TRPARGALAt (Transport of TrpArgAla, Extracellular): H+ [cytosol] + Tryptophanyl-Arginyl-Alanine [cytosol] = H+ [extracellular] + Tryptophanyl-Arginyl-Alanine [extracellular]
- VMH TRPARGALAt: h [extracellular] + Tryptophanyl-Arginyl-Alanine [extracellular] => h [cytosol] + Tryptophanyl-Arginyl-Alanine [cytosol]
